ucalpain and friends in cell spread

Organism: Homo sapiens
Source: BioCarta (as imported by the Pathway Interaction Database) ucalpainpathway

Steps (the source gives no order; links and order are inferred where one step's product is used by another):

Step 1. Transport
calcium [extracellular region] -> calcium [cytoplasm]
Next: step 2

Step 2.
Calpain1 -> Calpain1 {active}
Catalyst: calcium [cytoplasm]
Where:
  Calpain1 = complex of calpain 1 (mu/I) large subunit (CAPN1), calpain small subunit 1 (CAPNS1)
  Calpain1 {active} = complex of calpain 1 (mu/I) large subunit (CAPN1), calpain small subunit 1 (CAPNS1)
Next: step 6, step 3, step 4

Step 3. Complex assembly
Paxillin/FAK/Talin/SPTAN1/Integrin-alpha/Integrin-beta/ECM/SRC/Ezrin -> Talin (cleaved) + FODRIN (SPTAN1) + SRC (cleaved) + Paxillin (cleaved) + FAK (cleaved) + Ezrin (cleaved) + Integrin-alpha/Integrin-beta/ECM
Catalyst: Calpain1 {active}
Where:
  Paxillin/FAK/Talin/SPTAN1/Integrin-alpha/Integrin-beta/ECM/SRC/Ezrin = complex of Integrin-beta (ITGB1), Ezrin, Integrin-alpha (ITGA1), FODRIN (SPTAN1), FAK (PTK2), Paxillin (PXN), SRC, Talin (TLN1), ECM
  ECM = any of Laminin, Collagen, Fibronectin
  Laminin = any of laminin alpha 1 (LAMA1), laminin gamma 3 (LAMC3), laminin alpha 2 (LAMA2), laminin beta 1 (LAMB1), laminin gamma 1 (LAMC1), laminin beta 2 (LAMB2), laminin alpha 4 (LAMA4), laminin alpha 5 (LAMA5), laminin gamma 2 (LAMC2), laminin beta 3 (LAMB3), laminin alpha 3 (LAMA3)
  Integrin-alpha/Integrin-beta/ECM = complex of Integrin-beta (ITGB1), Integrin-alpha (ITGA1), ECM
Next: step 5

Step 4.
RAC1 -> RAC1 {active}
Catalyst: Calpain1 {active}
Next: step 5

Step 5. Complex assembly
FODRIN (SPTAN1) + Paxillin (PXN) + Ezrin + Talin (TLN1) + alpha-actinin + Actin (ACTA1) + Integrin-alpha/Integrin-beta/ECM -> Paxillin/alpha-actinin/Talin/SPTAN1/Integrin-alpha/Integrin-beta/ECM/SRC/Ezrin
Catalyst: RAC1 {active} | ARHA (RHOA)
Where:
  alpha-actinin = any of ACTN3, ACTN1, ACTN2, ACTN4
  Paxillin/alpha-actinin/Talin/SPTAN1/Integrin-alpha/Integrin-beta/ECM/SRC/Ezrin = complex of Integrin-beta (ITGB1), Ezrin, Integrin-alpha (ITGA1), FODRIN (SPTAN1), Paxillin (PXN), Talin (TLN1), alpha-actinin, ECM

Step 6.
ARHA (RHOA) -> RHO (cleaved)
Catalyst: Calpain1 {active}

Members (28): ACTA1, ACTN1, ACTN2, ACTN3, ACTN4, CAPN1, CAPNS1, EZR, ITGA1, ITGB1, LAMA1, LAMA2, LAMA3, LAMA4, LAMA5, LAMB1, LAMB2, LAMB3, LAMC1, LAMC2, LAMC3, PTK2, PXN, RAC1, RHOA, SPTAN1, SRC, TLN1